Pathway figure: Common and distinctive core signaling pathways between triple negative breast cancer (TNBC) and non-triple negative breast cancer (non-TNBC)
Paper: Systems Medicine Design for Triple-Negative Breast Cancer and Non-Triple-Negative Breast Cancer Based on Systems Identification and Carcinogenic Mechanisms. Shan-Ju Yeh, et al. Int J Mol Sci. 2021 Mar;22(6):3083. PMC8002730, F5
Candidate Homo sapiens genes, from OCR of the figure and alias matching: S100A4, CD274, CCL28, PGR, ILDR2, ERBB2, GABARAPL2, CDC42, DCBLD2, ARRDC3, EP300, MAPK9, MYC, AR, MMP2, TP53INP2, CXCR4, RAP2C, MTDH, BCL2, BECN1, CD28, ZEB1, GLI2

Caption: The common and distinctive core signaling pathways between triple negative breast cancer (TNBC) and non-triple negative breast cancer (non-TNBC). This figure summarizes the genetic and epigenetic progression mechanism of TNBC and non-TNBC. The core signaling pathways with the green background are the common core signaling pathways of TNBC and non-TNBC. The blue line indicates distinctive core signaling pathway of non-TNBC; the red line indicates distinctive core signaling pathway of TNBC; the black line indicates common core signaling pathway of TNBC and non-TNBC; the black arrow head of solid line means activation of cellular function; the black circle head of solid line means inhibition of cellular function; the red node indicates high expression of protein, receptor, TF, miRNA, and target gene; and the blue node indicates low expression of protein, receptor, TF, miRNA, and target gene.
